RHEA:48048: a ganglioside GM1 (d18:1(4E)) + H2O = a ganglioside GM2 (d18:1(4E)) + D-galactose

Left side:
- a ganglioside GM1 (d18:1(4E)) [α-N-acetylneuraminosyl-(2→3)-[β-D-galactosyl-(1→3)-N-acetyl-β-D-galactosaminyl-(1→4)]-β-D-galactosyl-(1→4)-β-D-glucosyl-(1↔1')--N-acylsphingosine(1−)]: CHEBI:77709; formula C56H95N3O31R, charge -1; SMILES *C(=O)N[C@@H](CO[C@@H]1O[C@H](CO)[C@@H](O[C@@H]2O[C@H](CO)[C@H](O[C@@H]3O[C@H](CO)[C@H](O)[C@H](O[C@@H]4O[C@H](CO)[C@H](O)[C@H](O)[C@H]4O)[C@H]3NC(C)=O)[C@H](O[C@]3(C(=O)[O-])C[C@H](O)[C@@H](NC(C)=O)[C@H]([C@H](O)[C@H](O)CO)O3)[C@H]2O)[C@H](O)[C@H]1O)[C@H](O)/C=C/CCCCCCCCCCCCC
- H2O [water]: CHEBI:15377; formula H2O, charge 0; SMILES O
Right side:
- a ganglioside GM2 (d18:1(4E)) [β-D-GalNAc-(1→4)-[α-Neu5Ac-(2→3)]-β-D-Gal-(1→4)-β-D-Glc-(1↔1')-Cer(1−)]: CHEBI:71502; formula C50H85N3O26R, charge -1; SMILES *C(=O)N[C@@H](CO[C@@H]1O[C@H](CO)[C@@H](O[C@@H]2O[C@H](CO)[C@H](O[C@@H]3O[C@H](CO)[C@H](O)[C@H](O)[C@H]3NC(C)=O)[C@H](O[C@]3(C(=O)[O-])C[C@H](O)[C@@H](NC(C)=O)[C@H]([C@H](O)[C@H](O)CO)O3)[C@H]2O)[C@H](O)[C@H]1O)[C@H](O)/C=C/CCCCCCCCCCCCC
- D-galactose [D-galactopyranose]: CHEBI:4139; formula C6H12O6, charge 0; SMILES OC[C@H]1OC(O)[C@H](O)[C@@H](O)[C@H]1O
Reaction SMILES (left to right): *C(=O)N[C@@H](CO[C@@H]1O[C@H](CO)[C@@H](O[C@@H]2O[C@H](CO)[C@H](O[C@@H]3O[C@H](CO)[C@H](O)[C@H](O[C@@H]4O[C@H](CO)[C@H](O)[C@H](O)[C@H]4O)[C@H]3NC(C)=O)[C@H](O[C@]3(C(=O)[O-])C[C@H](O)[C@@H](NC(C)=O)[C@]([H])([C@H](O)[C@H](O)CO)O3)[C@H]2O)[C@H](O)[C@H]1O)[C@H](O)/C=C/CCCCCCCCCCCCC.[H]O[H]>>*C(=O)N[C@@H](CO[C@@H]1O[C@H](CO)[C@@H](O[C@@H]2O[C@H](CO)[C@H](O[C@@H]3O[C@H](CO)[C@H](O)[C@H](O)[C@H]3NC(C)=O)[C@H](O[C@]3(C(=O)[O-])C[C@H](O)[C@@H](NC(C)=O)[C@H]([C@H](O)[C@H](O)CO)O3)[C@H]2O)[C@H](O)[C@H]1O)[C@H](O)/C=C/CCCCCCCCCCCCC.OC[C@H]1OC(O)[C@H](O)[C@@H](O)[C@H]1O
Status: approved, chemically balanced.
Cross-references: KEGG R04633; KEGG R06010
